MNXR206453: reaction in the MetaNetX namespace

Reaction: CMP (MNXM1103302) + 1,2-di-(7Z-tetradecenoyl)-sn-glycero-3-phosphoserine(1-) (MNXM1413269) + H(+) (MNXM1) = CDP-1,2-di-(7Z-tetradecenoyl)-sn-glycerol(2-) (MNXM1413271) + L-serine (MNXM737787)
Mass and charge balanced.

The same reaction in each source database:
- VMH PSSA141: CDP-1,2-ditetradec-7-enoylglycerol + L-serine => h + CMP + phosphatidylserine (ditetradec-7-enoyl, n-C14:1)
